Reaction: cis-19-cis-37-C56oyl-ACP + S-adenosyl-L-methionine + H2O = cis-37-C57oyl-ACP + S-adenosyl-L-homocysteine
Not balanced or not checked.
Compounds:
- cis-19-cis-37-C56oyl-ACP (MNXM10972; seedM:cpd16913)
- S-adenosyl-L-methionine (MNXM1363767; chebi:59789), C15H23N6O5S, charge 1, SMILES C[S+](CC[C@H]([NH3+])C(=O)[O-])C[C@H]1O[C@@H](N2C=NC3=C2N=CN=C3N)[C@H](O)[C@@H]1O
- H2O (WATER; mnx:WATER), H2O, charge 0, SMILES [H]O[H]
- cis-37-C57oyl-ACP (MNXM10999; seedM:cpd16927)
- S-adenosyl-L-homocysteine (MNXM1102167; chebi:57856), C14H20N6O5S, charge 0, SMILES NC1=NC=NC2=C1N=CN2[C@@H]1O[C@H](CSCC[C@H]([NH3+])C(=O)[O-])[C@@H](O)[C@H]1O

The same reaction in each source database:
- ModelSEED: H2O + S-Adenosyl-L-methionine + cis-19-cis-37-C56oyl-ACP = S-Adenosyl-homocysteine + H+ + cis-37-C57oyl-ACP

Names: methoxylation-1-for-methoxy-meroacid-1; MET1MMER1

Source identifiers: ModelSEED rxn13490
MetaNetX MNXR137532
